Organism: Homo sapiens
Source: DIANA-TarBase

Experimentally supported targets (144):
GTF2F1 ABLIM1 SURF6 PDGFC ZNF717 CCDC80 B9D1 MLF2 JUN PRKCH ANPEP PTK7 SPTBN1 HSP90AB1 USP9X FUBP1 TUBB4B UBE3C KDM5A RAB2A CDV3 HBEGF TBC1D23 ZBED1 LAMC2
MTIF2 ESYT1 PLXNB2 NONO TNFRSF10B CDH1 PRPF39 PFN1 ACIN1 DKK1 NSF PRKDC ATF4 KRT7 CSRNP1 HHEX C1R CANX KCNB2 PUM2 NDUFV3 ZFPM2 ARPC1B KDM5D SKI
HELB CYB561 TMPRSS2 TSN ZNF507 CAVIN1 TNPO2 IL1A SEMA7A RMND5B SETD1B CASP9 AP2A1 OGDH FOSL2 DDB1 PLAGL1 IL4R BIN3 VAMP3 TTN ZNF609 SYNE1 TRIO FGFR1
LPP GNB1 TFCP2L1 ICE1 IKZF5 CSNK1E RNF26 MYO19 NAMPT TNFRSF11B JAG1 RPS10-NUDT3 MRPL19 NT5DC2 RRAGA PRMT1 PHF3 ZNF638 IQGAP1 HAS2 MAIP1 COX14 MRE11 SLC20A1 FBN2
LYPD6 TBC1D9 ADGRL2 STRAP FSCN1 PEX1 HNRNPUL2 TPP1 FHL2 ZNF217 SRCAP UBB COL5A1 JMJD1C BICD2 AKAP13 RPA1 SRRM1 ARPP19 TUBB3 RPL3 ZFP36L1 SH3TC1 NCOR2 LIF
PRXL2C STOX2 TNRC6B CD44 RARS1 GINM1 TUBB2A ZNF462 CEBPZ ADAMTS1 FLOT2 MAT2A LANCL1 CCDC50 UBC SMAD3 MME PCSK2 WDFY3

microRNA: hsa-miR-493-3p
